A KEGG ortholog group

## Pathways
Human T-cell leukemia virus 1 infection (map05166)
Viral carcinogenesis (map05203)

## Diseases
Childhood-onset striatonigral degeneration (H02802)

This ortholog is vacuole morphology and inheritance protein 14.
KEGG ortholog K15305
Symbol: VAC14, TAX1BP2

## Genes in model organisms
Homo sapiens (human): VAC14
Mus musculus (house mouse): Vac14
Drosophila melanogaster (fruit fly): CG5608
Caenorhabditis elegans (nematode): vacl-14
Saccharomyces cerevisiae (budding yeast): VAC14
Arabidopsis thaliana (thale cress): AT2G01690
Rattus norvegicus (rat): Vac14
Danio rerio (zebrafish): vac14
Schizosaccharomyces pombe (fission yeast): vac14
Oryza sativa japonica (Japanese rice): 4332109

## References
Mireskandari A et al. Isolation of a cDNA clone, TRX encoding a human T-cell lymphotrophic virus type-I Tax1 binding protein. Biochim Biophys Acta 1306:9-13 (1996) PMID:8611628
